(4Z,15Z)-bilirubin IXalpha C8-beta-D-glucuronoside + H2O = (4Z,15Z)-bilirubin IXalpha + D-glucuronate + H(+)
Rhea reaction RHEA:79247

Left side:
- (4Z,15Z)-bilirubin IXalpha C8-beta-D-glucuronoside [(4Z,15Z)-bilirubin IXα C8-β-D-glucuronoside(2−)]: CHEBI:229704; formula C39H42N4O12, charge -2; SMILES C=CC1=C(C)/C(=C/c2[nH]c(Cc3[nH]c(/C=C4\NC(=O)C(C)=C4C=C)c(C)c3CCC(=O)O[C@@H]3O[C@H](C(=O)[O-])[C@@H](O)[C@H](O)[C@H]3O)c(CCC(=O)[O-])c2C)NC1=O
- H2O [water]: CHEBI:15377; formula H2O, charge 0; SMILES O
Right side:
- (4Z,15Z)-bilirubin IXalpha [bilirubin(2−)]: CHEBI:57977; formula C33H34N4O6, charge -2; SMILES C=CC1=C(C)/C(=C/c2[nH]c(Cc3[nH]c(/C=C4\NC(=O)C(C)=C4C=C)c(C)c3CCC(=O)[O-])c(CCC(=O)[O-])c2C)NC1=O
- D-glucuronate [D-glucopyranuronate]: CHEBI:58720; formula C6H9O7, charge -1; SMILES O=C([O-])[C@H]1OC(O)[C@H](O)[C@@H](O)[C@@H]1O
- H(+) [hydron]: CHEBI:15378; formula H, charge 1; SMILES [H+]
Reaction SMILES (left to right): C=CC1=C(C)/C(=C/C2=C(C)C(CCC(=O)[O-])=C(CC3=C(CCC(=O)O[C@@H]4O[C@H](C(=O)[O-])[C@@H](O)[C@H](O)[C@H]4O)C(C)=C(/C=C4\NC(=O)C(C)=C4C=C)N3)N2)NC1=O.[H]O[H]>>C=CC1=C(C)/C(=C/C2=C(C)C(CCC(=O)[O-])=C(CC3=C(CCC(=O)[O-])C(C)=C(/C=C4\NC(=O)C(C)=C4C=C)N3)N2)NC1=O.O=C([O-])[C@H]1OC(O)[C@H](O)[C@@H](O)[C@@H]1O.[H+]
Status: approved, chemically balanced.

Literature: PMID:8845801, PMID:3100303
